# Sucrose octaacetate (NF)
KEGG drug D05935

## Properties
Formula: C28H38O19
Exact mass: 678.2007
Mol weight: 678.59

## Efficacy
Pharmaceutic aid (alcohol denaturant)

## Cross-references
CAS: 126-14-7
PubChem: 47207593
ChEBI: 180783
LigandBox: D05935
NIKKAJI: J5.550F
